(3R)-hydroxy-(11Z)-docosenoyl-CoA + NAD(+) = 3-oxo-(11Z)-docosenoyl-CoA + NADH + H(+)
Rhea reaction RHEA:86195

Left side:
- (3R)-hydroxy-(11Z)-docosenoyl-CoA [3R-hydroxy-(11Z)-docosenoyl-CoA(4−)]: CHEBI:235443; formula C43H72N7O18P3S, charge -4; SMILES CCCCCCCCCC/C=C\CCCCCCC[C@@H](O)CC(=O)SCCNC(=O)CCNC(=O)[C@H](O)C(C)(C)COP(=O)([O-])OP(=O)([O-])OC[C@H]1O[C@@H](n2cnc3c(N)ncnc32)[C@H](O)[C@@H]1OP(=O)([O-])[O-]
- NAD(+) [NAD(1−)]: CHEBI:57540; formula C21H26N7O14P2, charge -1; SMILES NC(=O)c1ccc[n+]([C@@H]2O[C@H](COP(=O)([O-])OP(=O)([O-])OC[C@H]3O[C@@H](n4cnc5c(N)ncnc54)[C@H](O)[C@@H]3O)[C@@H](O)[C@H]2O)c1
Right side:
- 3-oxo-(11Z)-docosenoyl-CoA [3-oxo-(11Z)-docos-11-enoyl-CoA(4−)]: CHEBI:232890; formula C43H70N7O18P3S, charge -4; SMILES CCCCCCCCCC/C=C\CCCCCCCC(=O)CC(=O)SCCNC(=O)CCNC(=O)[C@H](O)C(C)(C)COP(=O)([O-])OP(=O)([O-])OC[C@H]1O[C@@H](n2cnc3c(N)ncnc32)[C@H](O)[C@@H]1OP(=O)([O-])[O-]
- NADH [NADH(2−)]: CHEBI:57945; formula C21H27N7O14P2, charge -2; SMILES NC(=O)C1=CN([C@@H]2O[C@H](COP(=O)([O-])OP(=O)([O-])OC[C@H]3O[C@@H](n4cnc5c(N)ncnc54)[C@H](O)[C@@H]3O)[C@@H](O)[C@H]2O)C=CC1
- H(+) [hydron]: CHEBI:15378; formula H, charge 1; SMILES [H+]
Reaction SMILES (left to right): CCCCCCCCCC/C=C\CCCCCCC[C@@H](O)CC(=O)SCCNC(=O)CCNC(=O)[C@H](O)C(C)(C)COP(=O)([O-])OP(=O)([O-])OC[C@H]1O[C@@H](N2C=NC3=C2N=CN=C3N)[C@H](O)[C@@H]1OP(=O)([O-])[O-].NC(=O)C1=CC=C[N+]([C@@H]2O[C@H](COP(=O)([O-])OP(=O)([O-])OC[C@H]3O[C@@H](N4C=NC5=C4N=CN=C5N)[C@H](O)[C@@H]3O)[C@@H](O)[C@H]2O)=C1>>CCCCCCCCCC/C=C\CCCCCCCC(=O)CC(=O)SCCNC(=O)CCNC(=O)[C@H](O)C(C)(C)COP(=O)([O-])OP(=O)([O-])OC[C@H]1O[C@@H](N2C=NC3=C2N=CN=C3N)[C@H](O)[C@@H]1OP(=O)([O-])[O-].NC(=O)C1=CN([C@@H]2O[C@H](COP(=O)([O-])OP(=O)([O-])OC[C@H]3O[C@@H](N4C=NC5=C4N=CN=C5N)[C@H](O)[C@@H]3O)[C@@H](O)[C@H]2O)C=CC1.[H+]
Status: preliminary, chemically balanced.
Comment: Inferred from experimental evidence in parent RHEA:78935.
Specific form of: a long-chain (3R)-hydroxyacyl-CoA + NAD(+) = a long-chain 3-oxo-fatty acyl-CoA + NADH + H(+) (RHEA:78935)

Enzymes curated in Swiss-Prot (3 proteins, 3 organisms):
- Homo sapiens (Human): HSD17B4, Peroxisomal multifunctional enzyme type 2 (P51659; physiological direction left-to-right; curator inference; PMID:15060085)
- Mus musculus (Mouse): Hsd17b4, Peroxisomal multifunctional enzyme type 2 (P51660; physiological direction left-to-right; by similarity)
- Rattus norvegicus (Rat): Hsd17b4, Peroxisomal multifunctional enzyme type 2 (P97852; physiological direction left-to-right; by similarity)

Literature: PMID:35951481
